Relations of Homo sapiens CEP350 in Comparative Toxicogenomics Database, through Pathway Commons
Gene-to-gene relations here were derived automatically, often by joining two papers through a shared chemical. They need not mean that one gene acts on the other.

CEP350 has its expression controlled by NOG [PMID 27188386].
CEP350 has its state changed by AQP7 [PMID 11972053, 32406909]; AQP9 [PMID 11972053, 19341753, 32406909]; AS3MT [PMID 28537708, 32406909]; CTSL [PMID 23968587, 32406909]; GSTO1 [PMID 16930657, 32406909]; PNP [PMID 12928150, 19248796, 32406909]; SLCO1B1 [PMID 16479312, 32406909].
CEP350 is affected by Arsenic [PMID 25304211]; FR900359 [PMID 37730182]; Resveratrol [PMID 23557933]; Salinomycin [PMID 19682730]; Selenium [PMID 19244175]; Vitamin E [PMID 19244175]; acrolein [PMID 32699268, 32845096]; alpha-pinene [PMID 32699268]; arsenite(3-) [PMID 32406909]; benzo[a]pyrene diol epoxide I [PMID 19150397, 20018196, 20382639, 26238291]; bisphenol A [PMID 27998958]; caffeine [PMID 35688186]; calcitriol [PMID 21592394]; cisplatin [PMID 27594783]; clorgyline [PMID 19691856]; copper(II) sulfate [PMID 19549813]; dorsomorphin [PMID 27188386]; formaldehyde [PMID 20655997]; lead(0) [PMID 19921347]; methotrexate [PMID 24449571]; methylmercury chloride [PMID 28001369]; ozone [PMID 32699268, 32845096]; ribonucleotide; testosterone [PMID 21592394]; thimerosal [PMID 27188386].
CEP350 is affected by trichostatin A [PMID 26272509, 27188386]; valproic acid [PMID 23179753, 29154799, 29427782]; volatile organic compound [PMID 32699268]; vorinostat [PMID 27188386].
CEP350 is in a complex with G3BP1.